Protein: Gpnmb (glycoprotein (transmembrane) nmb)
Species: Mus musculus
Database: PhosphoSitePlus regulatory sites
Protein type: Membrane protein, integral
UniProt: Q99P91

Modified sites with a known effect (1):
- S546 phosphorylation: TVKGKGLsVLLSHAK | process: carcinogenesis, induced; cell motility, induced; cell growth, induced; transcription, altered | PMID 34327762
